Compound: D-Xylose-5-phosphate
KEGG compound C06814

Properties:
Formula: C5H11O8P
Exact mass: 230.0192
Mol weight: 230.1098

Cross-references:
PubChem: 9033
ChEBI: 37492
NIKKAJI: J2.764.070B
